Organism: Staphylococcaceae
Source: RegPrecise 3
Regulator type: Transcription factor
Regulation mode: repressor
Genomes: Staphylococcus aureus subsp. aureus N315 (13 genes); Staphylococcus epidermidis ATCC 12228 (13 genes); Staphylococcus haemolyticus JCSC1435 (13 genes); Staphylococcus saprophyticus subsp. saprophyticus ATCC 15305 (11 genes); Staphylococcus carnosus subsp. carnosus TM300 (13 genes); Macrococcus caseolyticus JCSC5402 (9 genes); Staphylococcus capitis SK14 (13 genes)
Most common sites: AGTCAAAGAAGGTCAAA, ATTGACTTACTTTGACC, GGTCAAAGAAAGTCAAA, TTTGACCATTTTTGACT, AATCAAAATTGGTCAAT, ATTGACCAATTTTGATT

Regulated gene orthologs, most conserved first:
- ctsR (transcriptional regulator CtsR): 7 of 7 genomes (SA0480, SE0284, SH2487, SSP2234, Sca_0178, MCCL_1889, STACA0001_0513)
- SA0481 (UvrB/UvrC domain protein): 7 of 7 genomes (SA0481, SE0285, SH2486, SSP2233, Sca_0179, MCCL_1888, STACA0001_0512)
- SA0482 (putative ATP:guanido phosphotransferase): 7 of 7 genomes (SA0482, SE0286, SH2485, SSP2232, Sca_0180, MCCL_1887, STACA0001_0511)
- clpC (putative stress response-related Clp ATPas): 7 of 7 genomes (SA0483, SE0287, SH2484, SSP2231, Sca_0181, MCCL_1886, STACA0001_0510)
- clpP (ATP-dependent protease proteolytic subunit ClpP): 7 of 7 genomes (SA0723, SE0551, SH2121, SSP1923, Sca_0419, MCCL_0519, STACA0001_0262)
- SA1838 (hypothetical protein): 6 of 7 genomes (SA1838, SE1631, SH1000, SSP0846, Sca_1542, MCCL_1712)
- hrcA (heat-inducible transcriptional repressor HrcA): 6 of 7 genomes (SA1411, SE1269, SH1334, SSP1175, Sca_1204, STACA0001_1890)
- grpE (heat shock molecular chaperone protein GrpE): 6 of 7 genomes (SA1410, SE1268, SH1335, SSP1176, Sca_1203, STACA0001_1891)
- dnaK (chaperone protein DnaK): 6 of 7 genomes (SA1409, SE1267, SH1336, SSP1177, Sca_1202, STACA0001_1892)
- dnaJ (chaperone protein DnaJ): 6 of 7 genomes (SA1408, SE1266, SH1337, SSP1178, Sca_1201, STACA0001_1893)
- groES (GroES protein): 6 of 7 genomes (SA1837, SE1630, SH1001, Sca_1541, MCCL_1711, STACA0001_1993)
- groEL (GroEL protein): 6 of 7 genomes (SA1836, SE1629, SH1002, Sca_1540, MCCL_1710, STACA0001_1992)
- clpB (ClpB chaperone): 6 of 7 genomes (SA0835, SE0674, SH1975, SSP1800, Sca_0582, STACA0001_0152)

Regulog: CtsR - Staphylococcaceae
Biological process: Heat shock response
Effector: Heat shock
Regulator family: CtsR
